Pathway: peptidoglycan recycling
Organism: Escherichia coli O6:K15:H31 (strain 536 / UPEC)

Class: Cell wall biogenesis

Member: Anhydro-N-acetylmuramic acid kinase, gene anmK (ECP_1586), UniProt Q0THI8, EC 2.7.1.170
  1,6-anhydro-N-acetyl-beta-muramate + ATP + H2O = N-acetyl-D-muramate 6-phosphate + ADP + H(+) [RHEA:24952]
  Evidence for the pathway: by sequence model
Member: N-acetylmuramic acid 6-phosphate etherase, gene murQ (ECP_2450), UniProt Q0TF40, EC 4.2.1.126
  N-acetyl-D-muramate 6-phosphate + H2O = N-acetyl-D-glucosamine 6-phosphate + (R)-lactate [RHEA:26410]
  Evidence for the pathway: by sequence model
Member: N-acetyl-D-glucosamine kinase, gene nagK (ECP_1113), UniProt Q0TIV5, EC 2.7.1.59
  N-acetyl-D-glucosamine + ATP = N-acetyl-D-glucosamine 6-phosphate + ADP + H(+) [RHEA:17417]
  Function: Catalyzes the phosphorylation of N-acetyl-D-glucosamine (GlcNAc) derived from cell-wall degradation, yielding GlcNAc-6-P.
  Evidence for the pathway: by sequence model
